# Pyrazosulfuron-ethyl
KEGG compound C18444

[Properties]
  Formula: C14H18N6O7S
  Exact mass: 414.0958
  Mol weight: 414.3937

[Classification]
  Pesticides > Pesticides > Herbicides > Sulfonylurea herbicides

[Cross-references]
  CAS: 93697-74-6
  PubChem: 124489118
  ChEBI: 81752
